MNXR133144: sulfate adenylyltransferase

Reaction: arsenate (MNXM1137656) + ATP (MNXM3) = diphosphate (MNXM11) + Adenylylarsenate (MNXM166894)
Not balanced or not checked.
Compounds:
- arsenate (MNXM1137656; chebi:48597), HAsO4, charge -2, SMILES [H]O[As](=O)([O-])[O-]
- ATP (MNXM3; chebi:30616), C10H12N5O13P3, charge -4, SMILES NC1=NC=NC2=C1N=CN2[C@@H]1O[C@H](COP(=O)([O-])OP(=O)([O-])OP(=O)([O-])[O-])[C@@H](O)[C@H]1O
- diphosphate (MNXM11; chebi:33019), HO7P2, charge -3, SMILES [H]OP(=O)([O-])OP(=O)([O-])[O-]
- Adenylylarsenate (MNXM166894; sabiorkM:18796)
EC numbers: 2.7.7.4 (sulfate adenylyltransferase)

The same reaction in each source database:
- SABIO-RK 7037: ATP + Arsenate = Diphosphate + Adenylylarsenate
